16S rRNA (adenine1518-N6/adenine1519-N6)-dimethyltransferase
EC 2.1.1.182
Class: Transferases > Transferring one-carbon groups > Methyltransferases
Systematic name: S-adenosyl-L-methionine:16S rRNA (adenine1518-N6/adenine1519-N6)-dimethyltransferase
Also called: S-adenosylmethionine-6-N',N'-adenosyl (rRNA) dimethyltransferase; KsgA; ksgA methyltransferase

Reaction
* 4 S-adenosyl-L-methionine + adenine1518/adenine1519 in 16S rRNA = 4 S-adenosyl-L-homocysteine + N6-dimethyladenine1518/N6-dimethyladenine1519 in 16S rRNA

Reactions in KEGG
* 2 S-Adenosyl-L-methionine + Adenine in rRNA <=> 2 S-Adenosyl-L-homocysteine + N6-Dimethyladenine in rRNA (R10716)

Substrates
* S-adenosyl-L-methionine; adenine1518/adenine1519 in 16S rRNA

Products
* S-adenosyl-L-homocysteine; N6-dimethyladenine1518/N6-dimethyladenine1519 in 16S rRNA

Comment
* KsgA introduces the most highly conserved ribosomal RNA modification, the dimethylation of adenine1518 and adenine1519 in 16S rRNA. Strains lacking the methylase are resistant to kasugamycin [1].

Orthologs
* 16S rRNA (adenine1518-N6/adenine1519-N6)-dimethyltransferase (ksgA, K02528): E. coli rsmA

History
* EC 2.1.1.182 created 1976 as EC 2.1.1.48, part transferred 2010 to EC 2.1.1.182

References
* Helser TL et al. Change in methylation of 16S ribosomal RNA associated with mutation to kasugamycin resistance in Escherichia coli. Nat New Biol 233:12-4 (1971) PMID:4329247
* Helser TL et al. Mechanism of kasugamycin resistance in Escherichia coli. Nat New Biol 235:6-9 (1972) PMID:4336392
* van Buul CP and van Knippenberg PH. Nucleotide sequence of the ksgA gene of Escherichia coli: comparison of methyltransferases effecting dimethylation of adenosine in ribosomal RNA. Gene 38:65-72 (1985) PMID:3905517
* Formenoy LJ et al. Methylation of the conserved A1518-A1519 in Escherichia coli 16S ribosomal RNA by the ksgA methyltransferase is influenced by methylations around the similarly conserved U1512.G1523 base pair in the 3' terminal hairpin. Biochimie 76:1123-8 (1994) PMID:7538324
* O'Farrell HC et al. Crystal structure of KsgA, a universally conserved rRNA adenine dimethyltransferase in Escherichia coli. J Mol Biol 339:337-53 (2004) PMID:15136037
* Poldermans B et al. Studies on the function of two adjacent N6,N6-dimethyladenosines near the 3' end  of 16 S ribosomal RNA of Escherichia coli. III. Purification and properties of the methylating enzyme and methylase-30 S interactions. J Biol Chem 254:9094-100 (1979) PMID:383712
* Demirci H et al. Structural rearrangements in the active site of the Thermus thermophilus 16S rRNA methyltransferase KsgA in a binary complex with 5'-methylthioadenosine. J Mol Biol 388:271-82 (2009) PMID:19285505
* Tu C et al. Structural basis for binding of RNA and cofactor by a KsgA methyltransferase. Structure 17:374-85 (2009) PMID:19278652
